Galactarate degradation in Escherichia coli (strain SE11)

Class: Carbohydrate acid metabolism

Sub-pathway: D-glycerate from galactarate
Step 2 of 3: 5-keto-4-deoxy-D-glucarate aldolase, gene garL (ECSE_3410), UniProt B6I1J9, EC 4.1.2.20
  5-dehydro-4-deoxy-D-glucarate = 2-hydroxy-3-oxopropanoate + pyruvate [RHEA:27726]
  2-dehydro-3-deoxy-D-glucarate = 2-hydroxy-3-oxopropanoate + pyruvate [RHEA:10268]
  Cofactors: Mg(2+)
  Function: Catalyzes the reversible retro-aldol cleavage of both 5-keto-4-deoxy-D-glucarate and 2-keto-3-deoxy-D-glucarate to pyruvate and tartronic semialdehyde.
  Evidence for the pathway: by sequence model
